Adenosine
Rattus norvegicus, Comparative Toxicogenomics Database, MeSH D000241

Adenosine results in increased expression of protein:
- Ccnd1, Ccne1, Met, Mki67, Myc, Pcna (PMID 19638569)
- Slc5a5 (PMID 16954431)

Adenosine affects the expression of protein:
- Ccnb1, E2f1, E2f3, Hgf (PMID 19638569)

Adenosine results in increased activity of protein:
- Casp3, Casp8, Casp9 (PMID 16469385)

Adenosine results in decreased stability of mRNA:
- Nos2 (PMID 24878381)

Adenosine results in decreased secretion of protein:
- Ren (PMID 3044993)

Adenosine results in increased expression of mRNA:
- Slc5a5 (PMID 16954431)

Interactions in context:
- Adenosine analog binds to and results in increased activity of ADORA1 protein (PMID 10649980, 11520205)
- [lead acetate results in increased expression of ADORA1 protein] which results in increased abundance of Adenosine (PMID 20932874)
- Adenosine inhibits the reaction [IL1B protein results in increased abundance of Nitric Oxide] (PMID 24878381)
- Adenosine inhibits the reaction [IL1B protein results in increased expression of IL1R1] (PMID 24878381)
- Adenosine inhibits the reaction [IL1B protein results in increased expression of NOS2 mRNA] (PMID 24878381)
- Adenosine inhibits the reaction [IL1B protein results in increased expression of NOS2 protein] (PMID 24878381)
- Adenosine inhibits the reaction [SLC29A1 protein results in increased uptake of Uridine] (PMID 9353301)

Effects on cell and tissue processes:
- [cyhalothrin results in increased adenosine catabolic process] which results in decreased amination of Adenosine, in Blood Platelets, Cell Membrane, Extracellular Space (PMID 31421116)
- [cyhalothrin results in increased adenosine catabolic process] which results in decreased amination of Adenosine, in Liver, Cell Membrane, Extracellular Space (PMID 31421116)
- [[cyhalothrin results in increased adenosine catabolic process] which results in decreased amination of Adenosine] which results in increased chemical synthesis of Inosine, in Blood Platelets, Cell Membrane, Extracellular Space (PMID 31421116)
- [[cyhalothrin results in increased adenosine catabolic process] which results in decreased amination of Adenosine] which results in increased chemical synthesis of Inosine, in Liver, Cell Membrane, Extracellular Space (PMID 31421116)
- [[Fructose results in increased activity of ADA protein] which results in increased adenosine catabolic process] which results in decreased abundance of Adenosine, in Kidney (PMID 31233715)
- Glutamine inhibits the reaction [[[Fructose results in increased activity of ADA protein] which results in increased adenosine catabolic process] which results in decreased abundance of Adenosine], in Kidney (PMID 31233715)
- [Amiodarone affects adenosine metabolic process] which results in increased abundance of Adenosine, in Liver (PMID 32084307)
- [colistinmethanesulfonic acid affects adenosine metabolic process] which results in increased abundance of Adenosine, in Kidney (PMID 35189178)
- [colistinmethanesulfonic acid affects adenosine metabolic process] which results in increased abundance of Adenosine, in Liver (PMID 35189178)
- Adenosine inhibits the reaction [Hydrogen Peroxide results in increased apoptotic process], in Myoblasts, Cardiac, Cell Line (PMID 35901927)
- [Glycine co-treated with Adenosine co-treated with Thymidine] inhibits the reaction [Folic Acid deficiency results in decreased cell population proliferation], in Embryo, Mammalian, Telencephalon, Neurons, Cell Line (PMID 20534379)
- Adenosine promotes the reaction [Antigens results in increased histamine secretion mediated by immunoglobulin], in Mast Cells (PMID 6182749)
- Theophylline inhibits the reaction [Adenosine promotes the reaction [Antigens results in increased histamine secretion mediated by immunoglobulin]], in Mast Cells (PMID 6182749)
- Adenosine affects the reaction [Amrinone promotes the reaction [Norepinephrine results in increased lipid catabolic process]], in Adipose Tissue (PMID 2930584)
- Adenosine inhibits the reaction [Norepinephrine results in increased lipid catabolic process], in Adipose Tissue (PMID 2930584)
- Adenosine results in increased liver regeneration, in Liver (PMID 19638569)
- Adenosine promotes the reaction [Potassium Chloride results in increased muscle contraction], in Vas Deferens (PMID 39151807)
- Adenosine results in increased negative regulation of synaptic transmission, GABAergic, in Nucleus Accumbens, Neurons (PMID 1678016)
- Theophylline inhibits the reaction [Adenosine results in increased negative regulation of synaptic transmission, GABAergic], in Nucleus Accumbens, Neurons (PMID 1678016)
- Adenosine results in increased negative regulation of synaptic transmission, glutamatergic, in Nucleus Accumbens, Neurons (PMID 1678016)
- Theophylline inhibits the reaction [Adenosine results in increased negative regulation of synaptic transmission, glutamatergic], in Nucleus Accumbens, Neurons (PMID 1678016)
- [Saccharin affects nucleobase metabolic process] which results in increased abundance of Adenosine, in Feces (PMID 35588986)
- Adenosine results in increased positive regulation of cell population proliferation, in Liver (PMID 19638569)
- Adenosine inhibits the reaction [IL1B protein results in increased positive regulation of NIK/NF-kappaB signaling], in Hepatocytes (PMID 24878381)
- Adenosine results in decreased positive regulation of urine volume, in Liver (PMID 21076499)
- Caffeine inhibits the reaction [Adenosine results in decreased positive regulation of urine volume], in Liver (PMID 21076499)
- [[Selenium deficiency co-treated with T-2 Toxin] affects purine nucleoside metabolic process] which results in increased abundance of Adenosine, in Heart (PMID 38796086)
- [methylmercuric chloride affects purine nucleotide metabolic process] which results in decreased abundance of Adenosine, in Feces (PMID 31918252)
- Adenosine inhibits the reaction [[Hydrogen Peroxide affects reactive oxygen species metabolic process] which results in increased abundance of Reactive Oxygen Species], in Myoblasts, Cardiac, Cell Line, Intracellular Space (PMID 35901927)
- Adenosine inhibits the reaction [[Hydrogen Peroxide affects reactive oxygen species metabolic process] which results in increased abundance of Reactive Oxygen Species], in Myoblasts, Cardiac, Cell Line, Mitochondria (PMID 35901927)
- Adenosine results in decreased regulation of blood pressure, in Cardiovascular System (PMID 8291705)
- Adenosine results in decreased regulation of blood pressure, in Arteries (PMID 3699881)
- Adenosine results in decreased regulation of heart rate, in Heart (PMID 3699881)
- Adenosine results in increased regulation of heart rate, in Heart (PMID 3699881)
- Norepinephrine inhibits the reaction [Adenosine results in increased regulation of heart rate], in Heart (PMID 3699881)
- [8-(4-sulfophenyl)theophylline results in decreased response to purine-containing compound] which results in decreased susceptibility to Adenosine, in Stomach (PMID 11567657)
- Adenosine inhibits the reaction [Acetylcholine results in increased smooth muscle contraction], in Urinary Bladder, Muscle, Smooth (PMID 35498220)
- cadmium sulfate inhibits the reaction [Adenosine inhibits the reaction [Acetylcholine results in increased smooth muscle contraction]], in Urinary Bladder, Muscle, Smooth (PMID 35498220)
- lead acetate inhibits the reaction [Adenosine inhibits the reaction [Acetylcholine results in increased smooth muscle contraction]], in Urinary Bladder, Muscle, Smooth (PMID 35498220)
- Adenosine results in increased vasoconstriction, in Renal Artery (PMID 537246)
- Theophylline inhibits the reaction [Adenosine results in increased vasoconstriction], in Renal Artery (PMID 537246)
- Adenosine results in increased vasodilation, in Heart, Blood Vessels (PMID 2283195)
- Theophylline inhibits the reaction [Adenosine results in increased vasodilation], in Heart, Blood Vessels (PMID 2283195)
